Pathway figure: NFKB-TERT in PCOS ovarian feedback regulation mechanism of simple model
Paper: The mechanism of NF-κB-TERT feedback regulation of granulosa cell apoptosis in PCOS rats. Haoxuan Xue, et al. PLoS One. 2024;19(10). PMC11508119, F7

Caption: TERT may participate in regulating the NF-κB signaling pathway, activating downstream inflammatory factors IL-6 and TNF-α, mediating the chronic inflammatory response of PCOS, and inducing apoptosis of ovarian granulosa cells
